lantibiotic transport system permease protein
KEGG ortholog K20460
Symbol: nukE, mcdE, sboE

Pathways:
* ABC transporters (map02010)

Functional classification:
* KEGG Orthology (KO) > Brite Hierarchies > Protein families: signaling and cellular processes > Transporters
* Transporters > ABC transporters, prokaryotic type > ABC-2 type and other transporters > Lantibiotic transporter

Cross-references:
* TC: 3.A.1.124.3 3.A.1.124.4 3.A.1.124.5

References:
* Papadelli M et al. Characterization of the gene cluster involved in the biosynthesis of macedocin, the lantibiotic produced by Streptococcus macedonicus. FEMS Microbiol Lett 272:75-82 (2007) doi:10.1111/j.1574-6968.2007.00740.x
